FAM50B: pathway-derived functional interactions
Reactome functional interaction network. Organism: Homo sapiens.

- FAM50B is acted on by [expression control] CTCF, FOXA1, FOXA2.